Regulator: MAPK1 (mitogen-activated protein kinase 1) (part 3 of 5)
Species: Homo sapiens
Database: CollecTRI2
Regulator class: candidate transcription cofactor
Content: signed links from curated resources and from text mining of abstracts (ExTRI2); counts in brackets are statements of an increase or a decrease

Activated targets, continued:
- TOP2A: ExTRI2 (4 up, 0 down); PMID 10207078, 10597316, 22028468
- GRIA1: ExTRI2 (2 up, 0 down); PMID 19474322, 21940447
- SULT1A3: GOA
- NDFIP1: ExTRI2; PMID 23851689
- ETS2: ExTRI2 (2 up, 0 down); PMID 37737453, 31641227, 28724426, 19411629, 24968297, 20978205, 16240325
- CEBPB: ExTRI2 (17 up, 4 down); PMID 12505790, 20948428, 29323736, 34302803, 22293124, 30248417, 37047072, 24845100 and 14 more
- PRDM1: ExTRI2 (6 up, 3 down); PMID 22984080, 35533910, 17015719, 21505185, 23857366, 21505187, 22634617, 33344654
- SACK1A: ExTRI2; PMID 31527715
- PTPRC: ExTRI2; PMID 33988686
- RXFP1: ExTRI2 (2 up, 0 down); PMID 19416204, 24852484
- GRHL1: ExTRI2; PMID 33931584
- EIF2S2: ExTRI2; PMID 12624094
- MMP12: ExTRI2 (2 up, 0 down); PMID 22799384, 34518510
- DCSTAMP (dendrocyte expressed seven transmembrane protein): ExTRI2 (2 up, 0 down); PMID 19641137, 35256696
- PAK1: ExTRI2 (4 up, 0 down); PMID 20526801, 15542607, 12033944, 23333386, 32974862
- TFPI2: ExTRI2 (2 up, 1 down); PMID 12446683, 22050227, 27813674, 38129361
- TCF4: ExTRI2; PMID 28574827
- ABCC1: ExTRI2 (7 up, 0 down); PMID 22787275, 22613537, 16997801, 23320839, 17953842
- DUSP2: ExTRI2 (7 up, 0 down); PMID 9013447, 10339498, 8649402, 16288922
- FABP4: ExTRI2 (6 up, 0 down); PMID 24075747, 25325755, 23048071, 33290990
- KCNJ1 (potassium inwardly rectifying channel subfamily J member 1): ExTRI2 (2 up, 0 down); PMID 17003571
- CCL20: ExTRI2 (22 up, 0 down); PMID 12760962, 22019504, 17924972, 18328460, 18718487, 20816914, 19910679, 24627531 and 12 more
- ANXA2: ExTRI2; PMID 20817051, 36758484
- GPHB5: ExTRI2 (2 up, 0 down); PMID 11992542
- PROM1: ExTRI2 (6 up, 0 down); PMID 27654574, 20167130, 26897742, 22496204, 29344155, 24142535, 26847701, 26675547
- CDK5R1: ExTRI2 (2 up, 0 down); PMID 17117479, 14673209, 15485494
- CXCL9: ExTRI2 (4 up, 1 down); PMID 37055433, 19782427, 22676364, 18354174, 32151958, 17255201, 17274000
- FSD1: ExTRI2 (2 up, 0 down); PMID 30419280
- MMP10: ExTRI2 (10 up, 1 down); PMID 22142512, 26802142, 25808184, 21406228, 30949574, 14977049, 19221016, 22285823 and 2 more
- CASP12: ExTRI2; PMID 38131250
- TRPM6: ExTRI2; PMID 19937979
- CHGA: ExTRI2; PMID 17889508
- PECAM1: ExTRI2; PMID 32999817, 23791876
- NEAT1: ExTRI2; PMID 33182021
- WASF2: ExTRI2; PMID 29162704
- FEZF1: ExTRI2; PMID 21170990
- NF1 (neurofibromin 1): ExTRI2 (2 up, 1 down); PMID 37355626, 15371411, 29847659
- IVL: ExTRI2 (3 up, 2 down); PMID 28990053, 24515279, 33946287, 25178105, 11018025
- NT5E: ExTRI2 (2 up, 0 down); PMID 37272688, 33788714, 37769804, 35598361
- MAP3K7: ExTRI2; PMID 24370019
- CYP24A1: ExTRI2 (4 up, 0 down); PMID 18467787, 12048211, 19097033
- ADAM12: ExTRI2; PMID 23517395, 16139919
- ELK4 (ETS transcription factor ELK4): ExTRI2 (3 up, 0 down); PMID 20847520, 9111305, 30068599, 14770179
- RPS6: ExTRI2 (3 up, 0 down); PMID 22453353, 19906641, 28716954, 22796106, 25342659, 21559295, 29777202, 25995471
- ZEB1: ExTRI2 (12 up, 1 down); PMID 7715438, 34093825, 23554977, 37318032, 36988055, 27176634, 30050057, 25174397 and 6 more
- PLAU: ExTRI2 (44 up, 8 down); PMID 17222183, 11050091, 24886639, 12458339, 17264880, 17634019, 23322578, 19725538 and 40 more
- MDM2: ExTRI2 (3 up, 0 down); PMID 11761456, 15723837, 32037602, 28785074, 16209341, 17107963, 15337531
- IGF2 (insulin like growth factor 2): ExTRI2; PMID 11327698
- FZD8: ExTRI2; PMID 25320014
- CBR3: ExTRI2; PMID 20806931
- TNF (tumor necrosis factor): ExTRI2 (197 up, 21 down); PMID 19778233, 26238371, 11675371, 32421349, 9464988, 15792794, 20237583, 25496032 and 198 more
- GSTP1: ExTRI2 (9 up, 0 down); PMID 20681544, 19396019, 22676582, 31263672, 22042007, 21381664
- EGR1: ExTRI2 (162 up, 4 down); PMID 25256120, 31931009, 11121417, 16806162, 26124921, 10050043, 32705506, 11818496 and 145 more
- PTK2B: ExTRI2; PMID 18198130, 12871951
- SYTL4: ExTRI2; PMID 37817112
- PAEP: ExTRI2; PMID 30535430
- IL10: ExTRI2 (78 up, 5 down); PMID 20553736, 16818788, 29388547, 26883107, 16413748, 33760166, 15972681, 24330710 and 62 more
- FOXA2: ExTRI2 (3 up, 0 down); PMID 24535868, 36895965
- NCF1: ExTRI2 (4 up, 0 down); PMID 21737140, 19801500, 26780950, 8900416
- ITGA2B: ExTRI2 (7 up, 0 down); PMID 19381435, 16739251, 15121870, 12592337, 27151022, 21454454
- SOCS3: ExTRI2 (18 up, 2 down); PMID 36930690, 23237828, 22311708, 25035930, 29234375, 22155101, 28417458, 24626642 and 8 more
- IL27RA: ExTRI2; PMID 32305041
- HOXB5 (homeobox B5): ExTRI2; PMID 33456563
- FAP: ExTRI2 (2 up, 0 down); PMID 27042827, 28412748, 30683902
- NPPB (natriuretic peptide B): ExTRI2 (3 up, 0 down); PMID 21900689, 10642296, 27768722
- PARP1 (poly(ADP-ribose) polymerase 1): ExTRI2 (24 up, 1 down); PMID 25089620, 23085506, 22391342, 17295209, 26637332, 29143372, 29497996, 25291404 and 11 more
- MCM7: ExTRI2 (3 up, 0 down); PMID 20300579, 14516785
- BUB1: ExTRI2; PMID 26608463
- CCL27: ExTRI2 (3 up, 0 down); PMID 17581202, 24710735
- GRIN2A: ExTRI2; PMID 24055686
- ERG: ExTRI2 (2 up, 0 down); PMID 25885538, 28887309, 32028818
- PNOC: ExTRI2; PMID 30665329, 27307289
- SMURF1: ExTRI2 (7 up, 1 down); PMID 23042144, 24631292, 28322449
- CCR7: ExTRI2 (3 up, 1 down); PMID 11700037, 26102025, 17179222, 29575464, 23430108
- GRM1: ExTRI2; PMID 27796752, 34528696, 37036756, 24722299
- IL1A: ExTRI2 (12 up, 0 down); PMID 28766990, 34203721, 27480446, 12654926, 30639873, 10528214, 11402003, 10880443 and 1 more
- CCDC8: ExTRI2; PMID 20065107
- IFITM1: ExTRI2 (3 up, 0 down); PMID 20847954
- AKR1B1: ExTRI2; PMID 18315703
- TNFRSF21: ExTRI2 (3 up, 0 down); PMID 28348459
- CD274: ExTRI2 (102 up, 5 down); PMID 32194893, 28218497, 19830728, 32923114, 28451792, 36239572, 21821233, 30172884 and 66 more
- MUC5AC: ExTRI2 (86 up, 5 down); PMID 26980390, 29644902, 15513533, 34167450, 22610099, 21622856, 22768318, 12690113 and 56 more
- ADAMTS7: ExTRI2; PMID 30903650
- FGFR4: ExTRI2 (3 up, 0 down); PMID 29490293
- TNFRSF6B: ExTRI2; PMID 26998086, 15893696
- EPAS1: ExTRI2 (2 up, 1 down); PMID 26526811, 23194660, 29157834
- EIF2AK2: ExTRI2 (5 up, 0 down); PMID 26269597, 17404396, 21385567, 20309637
- ATG14: ExTRI2; PMID 34439521
- LALBA: ExTRI2; PMID 12711333
- ENO1: ExTRI2 (3 up, 0 down); PMID 16225843, 24841372
- CLDN14: ExTRI2; PMID 23900194
- ULBP2 (UL16 binding protein 2): ExTRI2 (5 up, 0 down); PMID 23308050, 19048119
- ETV4: ExTRI2 (7 up, 0 down); PMID 26691276, 27273073, 32982961, 21087211, 34623791, 27340777, 19307308, 27167206 and 2 more
- DAB2: ExTRI2; PMID 11437382, 27036032
- PRNP: ExTRI2 (3 up, 0 down); PMID 18508675, 17387271, 19597535
- ROMO1 (reactive oxygen species modulator 1): ExTRI2 (4 up, 0 down); PMID 33440266, 30850160
- CCN4: ExTRI2; PMID 33394970
- MCM4: ExTRI2; PMID 37028609
- AHSG: ExTRI2; PMID 31232084
- TGFB1: ExTRI2 (65 up, 2 down); PMID 15653932, 22095949, 22214163, 24530597, 19778233, 17927678, 11095645, 31911557 and 46 more
- G6PD: ExTRI2 (3 up, 0 down); PMID 34354953
- TIAM1: ExTRI2; PMID 22586091
- MEF2C: ExTRI2; PMID 36639926
- CDK1: ExTRI2 (13 up, 2 down); PMID 32167787, 34789301, 12726921, 33518533, 21698152, 28416318, 22241220, 21287681 and 10 more
- TRPA1: ExTRI2; PMID 35158017
- ECE1 (endothelin converting enzyme 1): ExTRI2; PMID 11577023
- CDH12: ExTRI2; PMID 37355711
- DNMT3B: ExTRI2 (2 up, 0 down); PMID 23397112, 33061820, 27764816
- EMD: ExTRI2; PMID 19022376
- ESRRA: ExTRI2 (2 up, 0 down); PMID 24760659
- NELL2: ExTRI2 (2 up, 0 down); PMID 20538601, 34195782
- CLDN2: ExTRI2 (8 up, 0 down); PMID 23369528, 22546605, 28608828, 21771795
- CTLA4: ExTRI2; PMID 18287049
- PPARD: ExTRI2 (2 up, 0 down); PMID 17341418, 10969080
- TLR3: ExTRI2; PMID 27075970
- SESN2: ExTRI2; PMID 34797495
- ID1: ExTRI2 (5 up, 5 down); PMID 26330493, 24177224, 29458046, 19567783, 24937430, 17899540, 20859676, 23701823
- CDK4: ExTRI2 (5 up, 5 down); PMID 22214150, 18703151, 11159909, 21234732, 30391671, 19080374, 31110312, 16125882 and 2 more
- P2RX7: ExTRI2; PMID 35955634
- F2RL1: ExTRI2 (2 up, 1 down); PMID 31434318, 29980681
- HNRNPD: ExTRI2; PMID 31657090
- EGR2: ExTRI2 (7 up, 1 down); PMID 24711453, 25054639, 31076725, 23720781, 30481294, 18198176, 18433738, 26915107 and 1 more
- HDC: ExTRI2 (4 up, 0 down); PMID 9341140, 9722530
- ABCG2: ExTRI2 (3 up, 2 down); PMID 19514121, 28493713, 29864419, 24324065, 32087276, 34408667
- CXCL11 (C-X-C motif chemokine ligand 11): ExTRI2 (3 up, 0 down); PMID 19939453, 17255201, 17274000, 35163468
- NOTCH4: ExTRI2; PMID 34988077
- SVIL (supervillin): ExTRI2; PMID 29954442
- HLA-DRB4: ExTRI2 (5 up, 0 down); PMID 21519792, 22447040, 21078664, 19223550
- PCK2: ExTRI2 (3 up, 0 down); PMID 12217859
- UCP1: ExTRI2 (6 up, 8 down); PMID 23302779, 23364262, 26556104, 27436609, 24150604, 29136581, 28414311, 34465552 and 3 more
- ALOX15: ExTRI2 (3 up, 0 down); PMID 29555013, 17521953
- CDK2: ExTRI2 (7 up, 2 down); PMID 32036696, 15547725, 28368414, 36263632, 10234573, 16014626, 22451302, 18571148 and 4 more
- GNAQ: ExTRI2; PMID 18989526
- RASEF (RAS and EF-hand domain containing): ExTRI2; PMID 30941313
- RELB: ExTRI2 (2 up, 0 down); PMID 4291747, 33442507
- CNTF: ExTRI2 (4 up, 2 down); PMID 11299332, 19332123, 30500112
- STAT1: ExTRI2 (11 up, 3 down); PMID 12068083, 20675591, 18378670, 29855346, 19895680, 27074819, 23825585, 22006557 and 4 more
- JAG1: ExTRI2 (5 up, 0 down); PMID 19019093, 20833210, 23924696, 35249111, 23319603, 19816565, 31506332
- PER1: ExTRI2 (2 up, 0 down); PMID 17020748
- IL6ST: ExTRI2 (2 up, 0 down); PMID 23686311, 24450628
- CDH11: ExTRI2 (2 up, 0 down); PMID 28867673, 25008089
- APOE: ExTRI2 (3 up, 2 down); PMID 22450050, 17553793, 14585838, 36776072, 22171672
- FOXK2: ExTRI2; PMID 31281520
- HOXA10: ExTRI2; PMID 28647515
- PHLDA1: ExTRI2; PMID 18597688, 36362153, 15037619
- SLC25A6: ExTRI2; PMID 16930576
- EGR3: ExTRI2; PMID 24272970
- CCL5: ExTRI2 (15 up, 2 down); PMID 10712344, 34465801, 16140757, 15507597, 12114198, 20652827, 18354174, 16430772 and 10 more
- RUNX2: ExTRI2 (57 up, 4 down); PMID 23836152, 18060526, 35325978, 14596931, 28163024, 29505791, 21806985, 38062349 and 53 more
- ACAT1: ExTRI2 (3 up, 0 down); PMID 19269342, 23564383, 12538624
- CDH5: ExTRI2 (5 up, 2 down); PMID 30368528, 28842382, 35449134, 30877143, 33859779, 32028818, 36092732, 25770237 and 2 more
- FOXC2: ExTRI2 (3 up, 0 down); PMID 29380370
- TAGLN: ExTRI2; PMID 23239497
- CCL11: ExTRI2 (8 up, 0 down); PMID 12854631, 16951370, 23839108, 31943528, 34075657, 12496442, 14670803
- KLK10: ExTRI2; PMID 18515984
- HPN: ExTRI2; PMID 33461973
- SYCP3: ExTRI2; PMID 31210146
- VPS33B: ExTRI2; PMID 31125123
- SATB1: ExTRI2 (2 up, 0 down); PMID 27883059, 31147803
- MYH14: ExTRI2 (2 up, 0 down); PMID 12186945, 10707084
- SPRR1B (small proline rich protein 1B): ExTRI2 (2 up, 0 down); PMID 20042643, 10918063
- PLN: ExTRI2; PMID 29179218
- UTS2R: ExTRI2; PMID 37173432
- NOX4: ExTRI2 (6 up, 2 down); PMID 19773433, 32397640, 26347199, 32736702, 20360249, 36563952, 22140508
- CCNB1: ExTRI2 (8 up, 2 down); PMID 32167787, 34789301, 29774099, 21698152, 21287681, 28416318, 22241220, 23625650 and 3 more
- PWAR1: ExTRI2; PMID 31467874
- ERRFI1: ExTRI2 (4 up, 1 down); PMID 12226756, 26065894, 28734040, 28506767
- MMP13 (matrix metallopeptidase 13): ExTRI2 (62 up, 12 down); PMID 15063796, 12460732, 16046111, 27307356, 14575638, 21094261, 20706991, 23331101 and 51 more
- CYP3A4: ExTRI2 (2 up, 1 down); PMID 33495943, 32320483, 22659374
- KCNB2 (potassium voltage-gated channel subfamily B member 2): ExTRI2; PMID 38075025
- MAP2K2: ExTRI2 (4 up, 1 down); PMID 26163823, 37482350, 34183010, 10874022, 18563362
- PLD2 (phospholipase D2): ExTRI2 (3 up, 0 down); PMID 15030398, 11278912, 20188462, 18084005
- MAP4K4: ExTRI2; PMID 36502948, 28306189, 29970191
- DAZAP1 (DAZ associated protein 1): ExTRI2; PMID 16848763
- DRD2: ExTRI2 (4 up, 0 down); PMID 24203573
- MALAT1: ExTRI2 (2 up, 0 down); PMID 29441928
- POMC: ExTRI2 (4 up, 0 down); PMID 19573542, 21742013, 20056821, 23701823
- CCL3: ExTRI2 (14 up, 0 down); PMID 14982949, 26003840, 26898421, 18802359, 26545879, 26782821, 25628928, 17979996 and 3 more
- NOS1 (nitric oxide synthase 1): ExTRI2 (2 up, 0 down); PMID 22205701
- HSPB1 (heat shock protein family B (small) member 1): ExTRI2 (4 up, 0 down); PMID 36914415, 25451837, 19675578, 20149037, 32455528, 11448946
- RBMS3: ExTRI2; PMID 12478298, 21147848
- CGA: ExTRI2 (2 up, 0 down); PMID 12193378
- TNFSF10 (TNF superfamily member 10): ExTRI2 (10 up, 6 down); PMID 25572524, 21519792, 28189478, 17932312, 23390247, 31508816, 25927855, 25712124 and 6 more
- MIR29A: ExTRI2; PMID 37989415
- SHC1: ExTRI2 (4 up, 0 down); PMID 10976102, 23267066, 29208567, 10871841, 20547441, 10026138
- MKI67: ExTRI2; PMID 29765986, 28938461
- IL6R: ExTRI2; PMID 30947576
- KRT80: ExTRI2; PMID 34659572, 24676782
- MYF5: ExTRI2 (3 up, 0 down); PMID 17481856
- CCND2: ExTRI2 (6 up, 0 down); PMID 11823472, 17188249, 9722538, 26242735, 17493324, 31110312, 25418579
- LEPR: ExTRI2 (2 up, 0 down); PMID 21726645, 23963458
- FUT7: ExTRI2 (3 up, 0 down); PMID 12738675, 15262995, 29138114
- ERCC1: ExTRI2 (7 up, 0 down); PMID 30011079, 12643788, 17332341, 9531502, 23299493, 30550405, 21996734
- ADAMTS5: ExTRI2 (6 up, 0 down); PMID 21094261, 32933893, 31497227, 29534600, 25655021
- CIRBP: ExTRI2; PMID 26824322
- MAP3K19: ExTRI2; PMID 37445830
- KIF1B: ExTRI2; PMID 23354307
- TTK: ExTRI2; PMID 18071315
- CACNA1H: ExTRI2; PMID 22572848
- ANPEP: ExTRI2; PMID 12406907
- ATG7: ExTRI2 (3 up, 0 down); PMID 33518533, 25348263, 29908161, 22634147
- ETS1: ExTRI2 (13 up, 0 down); PMID 18948081, 11948414, 25294825, 22971289, 25210949, 9648911, 31118072, 15998468 and 13 more
- TACC3: ExTRI2; PMID 30344944
- DCN: ExTRI2 (2 up, 0 down); PMID 22414830, 32041647
- ATF4: ExTRI2 (3 up, 0 down); PMID 33396632, 29057206, 26190261, 22790938
- CXCR2: ExTRI2 (2 up, 0 down); PMID 27721403
- MAP1LC3B: ExTRI2 (2 up, 0 down); PMID 25128814
- CASP1 (caspase 1): ExTRI2 (3 up, 0 down); PMID 28598074, 27475900, 8770175
- HDAC4: ExTRI2 (3 up, 0 down); PMID 28154524
- DUSP5: ExTRI2 (6 up, 4 down); PMID 28910386, 27648363, 29899190, 29901120, 17015719, 23566955, 23720316, 24308939 and 2 more
- GDE1: ExTRI2; PMID 34323000
- IL12A: ExTRI2 (2 up, 0 down); PMID 12545171, 12807488, 18438930
- FUT9: ExTRI2; PMID 19048108
- GLS: ExTRI2; PMID 37928274, 37263753
- CFL1: ExTRI2; PMID 22287544
- BEST1: ExTRI2; PMID 37088729
- SPRY1: ExTRI2 (4 up, 2 down); PMID 37014552, 22387281, 32444628, 28740264, 20068162, 27533779, 36075289
- SELP: ExTRI2 (3 up, 0 down); PMID 35265067, 26345207, 26355658
- CDC42: ExTRI2; PMID 11509545
- LTBP3 (latent transforming growth factor beta binding protein 3): ExTRI2; PMID 16223572
- FPR2 (formyl peptide receptor 2): ExTRI2 (2 up, 0 down); PMID 17727628, 17448144
- MAPK6: ExTRI2 (2 up, 0 down); PMID 11148204
- ADAM28: ExTRI2; PMID 29882245
- ASAH1: ExTRI2; PMID 21493710
- PTGS1: ExTRI2 (3 up, 0 down); PMID 37517685, 24352469, 25399887
- RGS4: ExTRI2; PMID 19369446, 30022363
- TH: ExTRI2 (6 up, 1 down); PMID 34346167, 15749808, 17681692, 9763463, 28190476, 22007720, 15001389
- WASL: ExTRI2; PMID 15169891
- CTSV: ExTRI2; PMID 32331211
- FASLG: ExTRI2 (20 up, 6 down); PMID 11872160, 19180563, 20101459, 19201817, 27486885, 33502699, 10196203, 21165570 and 9 more
- NAAA: ExTRI2; PMID 23967093
- STOML2 (stomatin like 2): ExTRI2 (2 up, 0 down); PMID 23667687
- PRDX4: ExTRI2; PMID 35804959
- ACSL3: ExTRI2; PMID 17761945
- KLRC1 (killer cell lectin like receptor C1): ExTRI2; PMID 35078573
- COL18A1: ExTRI2; PMID 24788652
- HSPA4: ExTRI2 (15 up, 3 down); PMID 27941812, 11322385, 17371162, 29943101, 28450725, 23554085, 15130437, 27879259 and 10 more
- HES1 (hes family bHLH transcription factor 1): ExTRI2 (6 up, 0 down); PMID 24392017, 25608512, 20652960, 21167918, 19539699, 16120441
- ID2: ExTRI2; PMID 17899540
- MUC2: ExTRI2 (15 up, 0 down); PMID 30002285, 16227528, 25543044, 12482999, 12077118, 31906951, 18176092, 20198339 and 3 more
- PTHLH: ExTRI2 (2 up, 0 down); PMID 18261460, 15889157, 20890030
- HMMR: ExTRI2; PMID 24367099
- SP7 (Sp7 transcription factor): ExTRI2 (12 up, 3 down); PMID 15786511, 28575129, 16000303, 21806985, 21403648, 17311298, 22056560, 29498687 and 6 more
- FLT1: ExTRI2 (3 up, 0 down); PMID 25583406, 20141840, 19834490, 27486270
- BCL2: ExTRI2 (91 up, 15 down); PMID 11761456, 23403511, 24140706, 20930946, 19286961, 16273078, 25281403, 20307495 and 106 more
- EHMT2: ExTRI2; PMID 29449539
- ABCB1 (ATP binding cassette subfamily B member 1): ExTRI2 (23 up, 8 down); PMID 33662636, 24324065, 22678786, 31376257, 32020017, 32037157, 21801152, 15389514 and 22 more
- CDH2: ExTRI2 (11 up, 3 down); PMID 35664796, 10681543, 35804959, 22744866, 34357946, 11744731, 35913012, 28366557 and 8 more
- MAPK9: ExTRI2; PMID 21776823
- DEFB4A: ExTRI2 (12 up, 0 down); PMID 12063167, 27446815, 24700312, 22526324, 20003937, 18190603, 30484159, 22000456 and 2 more
- NAP1L1: ExTRI2; PMID 26824453
- IGKV7-3 (immunoglobulin kappa variable 7-3 (pseudogene)): ExTRI2 (2 up, 0 down); PMID 18161870, 17904532
- GJA5: ExTRI2; PMID 26645822
- PENK: ExTRI2 (3 up, 1 down); PMID 11595755, 10762717, 34062009
- SRRT: ExTRI2; PMID 26404762
- FOXD1: ExTRI2; PMID 32669972
- KLF5: ExTRI2 (6 up, 0 down); PMID 14711826, 36142408, 19671674, 20037604, 33157090, 17158781
- HBZ: ExTRI2; PMID 16440334
- RFNG: ExTRI2; PMID 31529314
- ST3GAL4: ExTRI2 (2 up, 1 down); PMID 27821620, 24099577
- TLR9 (toll like receptor 9): ExTRI2 (8 up, 1 down); PMID 11972630, 15790521, 11947920, 22508063, 16771851
- MADCAM1: ExTRI2; PMID 11546645
- TMOD4: ExTRI2; PMID 31190890
- FSCN1: ExTRI2 (3 up, 0 down); PMID 30396928, 29338098, 27535706
- MRC1: ExTRI2; PMID 34786544, 29422898
- RGS19: ExTRI2; PMID 10993892
- MBD2: ExTRI2; PMID 18621910
- STC1 (stanniocalcin 1): ExTRI2; PMID 18164591
- SLC1A2: ExTRI2 (4 up, 0 down); PMID 37336418, 25052197, 10548520
- YBX1: ExTRI2 (5 up, 2 down); PMID 29768255, 34696665, 21606250, 35490780, 24729449, 21300134, 23967153
- FURIN: ExTRI2 (2 up, 0 down); PMID 20634490, 28947961, 28484053
- PTGES: ExTRI2 (5 up, 0 down); PMID 17014826, 21907186, 17708577, 15457451
- SPHK2: ExTRI2 (2 up, 0 down); PMID 35178477, 17311928
- OGA: ExTRI2; PMID 30037904
- ACSL5 (acyl-CoA synthetase long chain family member 5): ExTRI2; PMID 17761945
- TRAF1: ExTRI2 (4 up, 0 down); PMID 14981539, 23446150
- CYP2S1: ExTRI2; PMID 32913191
- SCGB2A2: ExTRI2; PMID 26207726
- EREG (epiregulin): ExTRI2 (9 up, 1 down); PMID 28210154, 22964644, 18948081, 14581411, 31504407, 37816856
- NLRC4: ExTRI2; PMID 28241317
- CASR: ExTRI2 (3 up, 0 down); PMID 31771286, 34237364
- KRAS: ExTRI2 (2 up, 1 down); PMID 36574142, 29321164, 23548132, 25905463, 29432532, 24215674, 27012554
- ARC: ExTRI2 (12 up, 0 down); PMID 21559295, 28919534, 22584581, 21040763, 18798281, 20392691, 19396876, 28349920 and 2 more
- MYO5A: ExTRI2 (2 up, 0 down); PMID 24790701
- PDGFC: ExTRI2 (4 up, 0 down); PMID 15247255, 29495622
- PGF: ExTRI2 (3 up, 0 down); PMID 25583406, 23163860, 20500895
- SEMA5A: ExTRI2; PMID 34514104
- MCM6: ExTRI2 (2 up, 0 down); PMID 14516785
- TNC: ExTRI2 (5 up, 1 down); PMID 23285252, 15116096, 35053372, 18818436
- ATP2A2: ExTRI2 (2 up, 2 down); PMID 30254055, 16735677, 29179218
- AVP: ExTRI2; PMID 26200092, 30677238
- NR3C2 (nuclear receptor subfamily 3 group C member 2): ExTRI2 (2 up, 0 down); PMID 29391190
- HBA2: ExTRI2; PMID 16440334
- TNFRSF10A: ExTRI2 (13 up, 2 down); PMID 32591447, 27576686, 35968322, 24930757, 29070784, 33664875, 19786087, 29164887 and 1 more
- NEK2: ExTRI2; PMID 35711835
- ALDH1A2: ExTRI2 (2 up, 0 down); PMID 24788806, 23975865
- APP: ExTRI2 (6 up, 3 down); PMID 11406297, 37469955, 18547722, 21873225, 36262805, 34403210, 22103431, 22249458 and 2 more
- IVNS1ABP: ExTRI2; PMID 37517685, 19007960
- HCRTR1: ExTRI2; PMID 25515760
- MAOB: ExTRI2; PMID 11956220
- ANO6: ExTRI2; PMID 30013654
- SREBF1: ExTRI2 (9 up, 0 down); PMID 21826653, 26230734, 30258014, 35894143, 9712704, 29169220, 10915800, 33393692 and 1 more
- MTOR: ExTRI2 (28 up, 9 down); PMID 29344654, 17537959, 17255101, 36451866, 31404628, 21382453, 28286738, 16995874 and 32 more
- TRIB1: ExTRI2; PMID 31666640
- SCG3: ExTRI2; PMID 29154827
- AQP2: ExTRI2 (2 up, 0 down); PMID 15494547, 16844078, 20139300
- JUNB: ExTRI2 (9 up, 0 down); PMID 16115217, 9770423, 11854297, 9467952, 20448669, 22443687, 18653705, 17341624 and 3 more
- SLC7A11: ExTRI2 (3 up, 0 down); PMID 31000598, 36263165, 17893047
- FGF23 (fibroblast growth factor 23): ExTRI2; PMID 30066343
- IGFBP1: ExTRI2 (7 up, 0 down); PMID 23942851, 27615428, 36115171, 28270036, 32435229
- AQP3: ExTRI2 (19 up, 13 down); PMID 18636178, 25105540, 25269537, 22261330, 34632396, 18064629, 19619514, 25777259 and 16 more
- IFI27: ExTRI2; PMID 19885606, 18534028
- TSLP: ExTRI2 (15 up, 0 down); PMID 23639975, 26474944, 17959543, 26120956, 29279286, 36684807, 30537285, 36457228 and 2 more
- MGP: ExTRI2; PMID 19306294, 17407158
- BAG3: ExTRI2 (2 up, 0 down); PMID 30514177, 26512958, 28905214
- IL17B: ExTRI2; PMID 29496538
- AQP9: ExTRI2; PMID 25105540
- CD44: ExTRI2 (14 up, 0 down); PMID 18175225, 34681583, 15689414, 27809309, 12727228, 33396024, 23426175, 30409306 and 9 more
- FRS2: ExTRI2 (2 up, 0 down); PMID 36993499, 37421147
- GAP43: ExTRI2 (6 up, 1 down); PMID 11281640, 21769916, 24333914, 26565787, 34626661, 31379571
- KISS1: ExTRI2 (2 up, 0 down); PMID 36933747, 20066900
- BACE1: ExTRI2 (3 up, 1 down); PMID 34403210, 15211591, 31840000, 37302068
- FUT2: ExTRI2 (2 up, 0 down); PMID 17673542, 37007789
- CCND1: ExTRI2 (162 up, 12 down); PMID 12165850, 11562439, 28849149, 11509545, 22678010, 32167787, 19661225, 23975425 and 185 more
- MGAT5: ExTRI2; PMID 23300837, 22614033
- GATA4: ExTRI2 (5 up, 0 down); PMID 14729955, 18552157, 34773653, 11585926, 16259952
- NFATC1: ExTRI2 (23 up, 0 down); PMID 19641137, 25187507, 31972206, 32807758, 30793311, 17920527, 32199613, 33831806 and 16 more
- MPO: ExTRI2; PMID 26719020
- ARF6: ExTRI2; PMID 28025100, 32368394, 35837166, 24955982, 19642173
- PIP: ExTRI2 (3 up, 0 down); PMID 22817771, 25472539
- TP53: ExTRI2 (55 up, 16 down); PMID 20564491, 22843228, 21239614, 15880691, 21519792, 33807495, 22020547, 20138958 and 68 more
- CBFB (core-binding factor subunit beta): ExTRI2; PMID 26418744
- DUSP4: ExTRI2 (12 up, 1 down); PMID 11165042, 21317287, 22430215, 11591707, 11387337, 36362153, 21084841, 25294825 and 4 more
- CRKL: ExTRI2; PMID 34417497, 32413671
- CCL13: ExTRI2; PMID 19565514
- F3: ExTRI2 (8 up, 1 down); PMID 22534171, 21652710, 38201433, 20118172, 12095134, 22942631, 31265843, 16009787 and 1 more
- MSR1: ExTRI2 (6 up, 1 down); PMID 10969071, 25620088, 27471359, 16632111, 22687273
- IGF1: ExTRI2 (7 up, 1 down); PMID 30987295, 24614098, 37589139, 20517899, 22371576, 29659837
- ATM (ATM serine/threonine kinase): ExTRI2 (3 up, 0 down); PMID 28686074, 30936125, 23832672
- JTB: ExTRI2; PMID 23085506
- ORAI1: ExTRI2; PMID 37062436
- CAT: ExTRI2 (4 up, 2 down); PMID 16819299, 25199681, 26699938, 36716864, 37194332, 23633517
- FGF1: ExTRI2; PMID 36895964
- KCNN4: ExTRI2 (4 up, 0 down); PMID 24055799, 30808854, 37371121, 23482085
- CTCF: ExTRI2 (2 up, 0 down); PMID 15659382, 18021171
- DSPP: ExTRI2 (4 up, 0 down); PMID 29061354, 27008260, 37774945, 26062551
- VWF: ExTRI2; PMID 25820395
- GLI1: ExTRI2 (3 up, 1 down); PMID 28368412, 34172934, 16424016, 24394624, 22391298, 32354204
- BMP4: ExTRI2 (3 up, 2 down); PMID 22383492, 29150938, 25896660, 34968545, 31749886
- P2RY2: ExTRI2; PMID 35955634
- LIN28A: ExTRI2; PMID 27992407, 25544363, 29540527
- TTC9: ExTRI2; PMID 16678794
- RASA1: ExTRI2 (2 up, 1 down); PMID 25202123, 37691058, 30864691, 37355626
- FOSB: ExTRI2 (16 up, 0 down); PMID 19381435, 17105899, 15056714, 17707653, 21931225, 29108991, 16954596, 18433738 and 8 more
- ATF6: ExTRI2; PMID 24240056
- IER3: ExTRI2 (3 up, 1 down); PMID 16368886, 27767172, 24184684, 12356731
- RAC1 (Rac family small GTPase 1): ExTRI2 (6 up, 2 down); PMID 27017346, 17183546, 27138333, 22701712, 24043306, 11509545, 26171059, 21980400 and 2 more
- REG3G: ExTRI2; PMID 22312430
- MAP1B: ExTRI2; PMID 35340202
- TNFSF11: ExTRI2 (29 up, 2 down); PMID 20506157, 24448827, 16945157, 25063220, 25779629, 24248461, 20828639, 17306214 and 16 more
- MMP9: ExTRI2 (385 up, 40 down); PMID 17916907, 11709424, 17643435, 25656647, 19308943, 16350852, 27594586, 27601158 and 336 more
- SPI1: ExTRI2 (3 up, 0 down); PMID 27101150, 29097117, 20804750, 31218101, 30840849
- SERPINH1: ExTRI2; PMID 24975097
- RETN: ExTRI2 (3 up, 2 down); PMID 18417718, 16740979, 16159906, 24424064
